Ortholog: 3-(methylsulfanyl)propanoyl-CoA dehydrogenase
KEGG ortholog K20035
Symbol: dmdC
EC: 1.3.99.41

Reactions catalysed
- 3-(Methylthio)propanoyl-CoA + Acceptor <=> 3-(Methylthio)acryloyl-CoA + Reduced acceptor (R11130)

Pathways
- Sulfur metabolism (map00920)
- Metabolic pathways (map01100)
- Microbial metabolism in diverse environments (map01120)

Modules
- Dimethylsulfoniopropionate (DMSP) degradation, demethylation pathway, DMSP => methanethiol (M00990)

Functional classification
- Enzymes > 1. Oxidoreductases > 1.3  Acting on the CH-CH group of donors > 1.3.99  With unknown physiological acceptors > 1.3.99.41  3-(methylsulfanyl)propanoyl-CoA 2-dehydrogenase

Genes in model organisms
- Pseudomonas aeruginosa PAO1: PA0506, PA0507, PA0508, PA1284, PA4199, PA5187

Cross-references
- COG: COG1960

References
- Reisch CR et al. Novel pathway for assimilation of dimethylsulphoniopropionate widespread in marine bacteria. Nature 473:208-11 (2011) doi:10.1038/nature10078
- Shao X et al. Mechanistic insight into 3-methylmercaptopropionate metabolism and kinetical regulation of demethylation pathway in marine dimethylsulfoniopropionate-catabolizing bacteria. Mol Microbiol 111:1057-1073 (2019) doi:10.1111/mmi.14211
